EC 7.2.2.20: ABC-type Zn2+ transporter (BRENDA)

Protein in Escherichia coli: studied in [Hantke 2001, Gabbianelli 2011, Gunasekera 2009, Patzer 2000, Patzer 1998]; pathogenic phenotype of F4ac+, consisting of three fimbrial variants F4ab, F4ac and F4ad [Quan 2020]
Natural substrates and products in Escherichia coli: ATP + H2O + Zn2+-[zinc-binding protein][side1] -> ADP + phosphate + Zn2+[side2] + [zinc-binding protein][side2] [Hantke 2001, Gabbianelli 2011, Gunasekera 2009, Patzer 2000, Patzer 1998]; ATP + H2O + Zn2+-[zinc-binding protein][side 1] -> ADP + phosphate + Zn2+[side 2] + [zinc-binding protein][side 1] [Quan 2020]
Inhibitors (-) in Escherichia coli: Zn2+ (the high-affinity Zn2+ uptake is repressed by growth in the presence of 10 M Zn2+) [Patzer 1998]
Function in Escherichia coli: physiological function (the enzyme confers Zn2+ resistance) [Hantke 2001]; malfunction (inactivation of the subunit gene znuA significantly decreases Escherichia coli O157:H7 ability to grow in zinc depleted media. Lack of subunit ZnuA affects the adhesion ability of the bacteria to cultured epithelial cells) [Gabbianelli 2011]; physiological function (the transporter plays a critical role in zinc uptake. The periplasmic protein ZinT contributes to the subunit ZnuA-mediated recruitment of zinc in the periplasmic space) [Gabbianelli 2011]; malfunction (the absence of enzyme-mediated zinc uptake affects virulence-associated phenotypes of Escherichia coli CFT073 under zinc-depleted conditions. The subunit znuB-deletion mutant is significantly deficient in the formation of biofilm under static conditions and also shows a substantially reduced migration front of swarm cells) [Gunasekera 2009]; physiological function (the enzyme contributes to the virulence of Escherichia coli CFT073 in the urinary tract) [Gunasekera 2009]; malfunction (the deletion of znuACB genes results in growth perturbation and a sharp decrease in the ability of biofilm formation and adhesion of bacteria in vitro) [Quan 2020]; physiological function (zinc uptake system ZnuACB is essential for maintaining pathogenic phenotype of F4ac+ enterotoxigenic Escherichia coli (ETEC) under a zinc restricted environment. Pathogens utilize high affinity Zn2+ transporters, such as ZnuACB to compete with the host for zinc. It is essential for bacteria to maintain zinc homeostasis and thus maintain their physiology and pathogenesis) [Quan 2020]
Expression in Escherichia coli: up-regulated (the expression of subunit znuA, regulated by Zur, is induced in zinc-poor media and in bacteria adhering to cultured epithelial cells) [Gabbianelli 2011]; down-regulated (the enzyme gene cluster is derepressed by divalent metal ions such as Fe2+, Mn2+, Cu2+, and Cd2+) [Patzer 2000]; up-regulated (under zinc deficiency conditions, the expression of znuACB is significantly upregulated compared to zinc adequate medium) [Quan 2020]
Localisation in Escherichia coli: membrane [Hantke 2001]
Names used in Escherichia coli: adcABC [Hantke 2001]; Zn2+ ABC transporter [Hantke 2001]; ZntA [Hantke 2001]; znuABC [Hantke 2001, Gabbianelli 2011, Gunasekera 2009, Patzer 1998]; zinc import system [Patzer 2000]; znuABC (composed of the periplasmic binding protein ZnuA, the ATPase ZnuC, and the integral membrane protein ZnuB) [Patzer 2000]; high-affinity zinc uptake system [Patzer 1998]; znuABC (gene name, znuA (formerly yebL) codes for the binding protein, znuC (formerly yebM) for the ATPase subunit, and znuB (formerly yebI) for the membrane component of the ABC transporter) [Patzer 1998]; ZnuACB [Quan 2020]

Protein in Paracoccus denitrificans: studied in [Handali 2015]; znuA (A1B9L0), aztC (A1B2F3) (znuA (A1B9L0): ZnuA, periplasmic solute binding protein of the zinc ABC transporter ZnuABC; aztC (A1B2F3): AztC, periplasmic solute binding protein of the zinc ABC transporter AztABCD) [Meléndez 2020]
Substrates and products in Paracoccus denitrificans: ATP + H2O + Mn2+-[manganese-binding protein][side1] -> ADP + phosphate + Mn2+[side2] + [manganese-binding protein][side2] (the enzyme binds Zn2+ with an affinity about 100fold greater than that for Mn2+) [Handali 2015]; ATP + H2O + Zn2+-[zinc-binding protein][side1] -> ADP + phosphate + Zn2+[side2] + [zinc-binding protein][side2] (the enzyme binds Zn2+ with an affinity about 100fold greater than that for Mn2+) [Handali 2015]
Function in Paracoccus denitrificans: drug target (as the enzyme is critical for survival in metal-limited environments such as the human host, makes it attractive as potential antibiotic drug target) [Meléndez 2020]; physiological function (the enzyme is responsible for the specific uptake of the essential metals zinc, making it necessary for survival in metal-limited environments. In Paracoccus denitrificans, there are two zinc ABC transporter systems: ZnuABC and AztABCD with apparently redundant functions under zinc-limited conditions. Although the AztABCD and ZnuABC systems are redundant under zinc depleted conditions, their respective solute binding proteins (AztC and ZnuA) cannot transfer zinc to the permease of the other system) [Meléndez 2020]
Expression in Paracoccus denitrificans: up-regulated (enzyme expression is increased under conditions of Zn2+ starvation) [Handali 2015]
Thermal stability in Paracoccus denitrificans: 90 °C (the Zn2+-bound protein is remarkably stable, maintaining its circular dichroism spectrum up to 90°C) [Handali 2015]
Cloning in Paracoccus denitrificans: expressed in Escherichia coli BL21(DE3) cells [Handali 2015]
Purification in Paracoccus denitrificans: ammonium sulfate precipitation and Sephacryl S-100 gel filtration [Handali 2015]
Names used in Paracoccus denitrificans: Pden1597 [Handali 2015]; Zn2+-specific transporter [Handali 2015]; AztABC [Meléndez 2020]; znuABC [Meléndez 2020]

Protein in Salmonella enterica: studied in [Ammendola 2007]; serovar typhimurium [Petrarca 2010]
Natural substrates and products in Salmonella enterica: ATP + H2O + Zn2+-[zinc-binding protein][side1] -> ADP + phosphate + Zn2+[side2] + [zinc-binding protein][side2] [Ammendola 2007, Petrarca 2010]
Function in Salmonella enterica: malfunction (a deletion mutant of subunit znuA drastically reduces the ability of Salmonella enterica to multiply in media deprived of zinc, impairs its ability to grow in Caco-2 epithelial cells, and lead to decreased ability to multiply in phagocytes under zinc starving conditions) [Ammendola 2007]; physiological function (the enzyme contributes to the virulence of Salmonella enterica, is required for Salmonella enterica growth in poor zinc environments, and contributes to Salmonella multiplication within eukaryotic cells and accumulates in intracellular environments) [Ammendola 2007]; malfunction (Salmonella strains producing a modified form of subunit ZnuA which lacks a characteristic histidine-rich domain exhibit a ZinT-dependent capability to import zinc either in vitro or in infected mice) [Petrarca 2010]; physiological function (the periplasmic proteins ZinT and ZnuA cooperate in the process of zinc recruitment as they form a stable binary complex in vitro. ZnuA is a protein involved in the frontline response to zinc deficiency, whereas ZinT participates in the bacterial response to more severe zinc deficiency) [Petrarca 2010]
Purification in Salmonella enterica: Ni-NTA column chromatography and Q Sepharose column chromatography [Petrarca 2010]
Names used in Salmonella enterica: high-affinity Zn2+ transporter [Ammendola 2007]; znuABC [Ammendola 2007, Petrarca 2010]; high-affinity zinc transporter [Petrarca 2010]; ZnuA (periplasmic component of the zinc transporter) [Petrarca 2010]

Protein in Citrobacter koseri: CKO_01106 (A8AFI6) (high-affinity zinc uptake system protein ZnuA) [Yekwa 2022]
Natural substrates and products in Citrobacter koseri: ATP + H2O + Zn2+-[zinc-binding protein][side 1] -> ADP + phosphate + Zn2+[side 2] + [zinc-binding protein][side 1] [Yekwa 2022]
Substrates and products in Citrobacter koseri: ATP + H2O + Zn2+-[zinc-binding protein][side 1] -> ADP + phosphate + Zn2+[side 2] + [zinc-binding protein][side 1] (the enzyme exhibits a different zinc-coordination environment and a closed rather than an open conformation. The flexible conformational landscape may be important for efficient zinc binding and/or delivery to the membrane permease) [Yekwa 2022]
Function in Citrobacter koseri: drug target (high-affinity zinc uptake system is important for survival and virulence, making them attractive targets for the development of novel antibiotics) [Yekwa 2022]; physiological function (high-affinity zinc uptake system is important for survival and virulence) [Yekwa 2022]
Crystal structure in Citrobacter koseri: vapor diffusion method at 25°C [Yekwa 2022]
Names used in Citrobacter koseri: ZnuA [Yekwa 2022]

Protein in Mycobacterium avium subsp. paratuberculosis / Mycolicibacterium smegmatis: studied in [Goethe 2021]
Natural substrates and products in Mycobacterium avium subsp. paratuberculosis / Mycolicibacterium smegmatis: ATP + H2O + Zn2+-[zinc-binding protein][side 1] -> ADP + phosphate + Zn2+[side 2] + [zinc-binding protein][side 1] [Goethe 2021]
Function in Mycobacterium avium subsp. paratuberculosis / Mycolicibacterium smegmatis: malfunction (deletion of either ZnuABC1 or ZnuABC2 does not lead to growth defects. Simultaneous deletion of both transporters causes severe growth defects) [Goethe 2021]; physiological function (ZnuABC is an important zinc importer which is expressed to restore zinc homeostasis when the cytosolic concentration decreases beyond a critical threshold) [Goethe 2021]
Expression in Mycobacterium avium subsp. paratuberculosis / Mycolicibacterium smegmatis: up-regulated (upon zinc limitation expression of genes encoding ZnuABC is increased) [Goethe 2021]
Names used in Mycobacterium avium subsp. paratuberculosis / Mycolicibacterium smegmatis: ZnuABC1 [Goethe 2021]; ZnuABC2 [Goethe 2021]

Protein in Yersinia pseudotuberculosis: studied in [Wang 2016]
Natural substrates and products in Yersinia pseudotuberculosis: ATP + H2O + Zn2+-[zinc-binding protein][side1] -> ADP + phosphate + Zn2+[side2] + [zinc-binding protein][side2] [Wang 2016]
Function in Yersinia pseudotuberculosis: malfunction (enzyme deletion mutants show lower resistance to oxidative stress under zinc deprivation compared to the wild type enzyme) [Wang 2016]; physiological function (the wild type strain acquires Zn2+ by means of the enzyme to reduce intracellular reactive oxygen species levels and, so, prevent oxidative damage to cells) [Wang 2016]
Expression in Yersinia pseudotuberculosis: up-regulated (the enzyme transcription level is regulated by the Zn2+ concentration to maintain intracellular Zn2+ homeostasis) [Wang 2016]
Names used in Yersinia pseudotuberculosis: znuABC [Wang 2016]

Protein in Streptococcus pneumoniae: studied in [Hantke 2001]
Natural substrates and products in Streptococcus pneumoniae: ATP + H2O + Zn2+-[zinc-binding protein][side1] -> ADP + phosphate + Zn2+[side2] + [zinc-binding protein][side2] [Hantke 2001]
Function in Streptococcus pneumoniae: physiological function (the enzyme confers Zn2+ resistance) [Hantke 2001]
Localisation in Streptococcus pneumoniae: membrane [Hantke 2001]
Names used in Streptococcus pneumoniae: adcABC [Hantke 2001]; Zn2+ ABC transporter [Hantke 2001]

Protein in [Haemophilus] ducreyi: studied in [Hantke 2001]
Natural substrates and products in [Haemophilus] ducreyi: ATP + H2O + Zn2+-[zinc-binding protein][side1] -> ADP + phosphate + Zn2+[side2] + [zinc-binding protein][side2] [Hantke 2001]
Function in [Haemophilus] ducreyi: physiological function (the enzyme confers Zn2+ resistance) [Hantke 2001]
Localisation in [Haemophilus] ducreyi: membrane [Hantke 2001]
Names used in [Haemophilus] ducreyi: Zn2+ ABC transporter [Hantke 2001]; znuABC [Hantke 2001]

Protein in Bacillus subtilis: studied in [Ogura 2011]
Natural substrates and products in Bacillus subtilis: ATP + H2O + Zn2+-[zinc-binding protein][side1] -> ADP + phosphate + Zn2+[side2] + [zinc-binding protein][side2] [Ogura 2011]
Function in Bacillus subtilis: malfunction (enzyme lack perturbs zinc homoeostasis) [Ogura 2011]
Names used in Bacillus subtilis: high-affinity zinc incorporator [Ogura 2011]; znuABC [Ogura 2011]

Protein in Agrobacterium tumefaciens: studied in [Bhubhanil 2014]
Natural substrates and products in Agrobacterium tumefaciens: ATP + H2O + Zn2+-[zinc-binding protein][side1] -> ADP + phosphate + Zn2+[side2] + [zinc-binding protein][side2] [Bhubhanil 2014]
Expression in Agrobacterium tumefaciens: down-regulated (the expression of the enzyme is reduced in response to increased zinc in a dose-dependent manner) [Bhubhanil 2014]; up-regulated (the expression of the enzyme is inducible when cells were grown in medium containing a metal chelator (EDTA), and this induction is specific for zinc depletion) [Bhubhanil 2014]
Names used in Agrobacterium tumefaciens: znuABC [Bhubhanil 2014]

Protein in Yersinia pestis: studied in [Bobrov 2014]
Natural substrates and products in Yersinia pestis: ATP + H2O + Zn2+-[zinc-binding protein][side1] -> ADP + phosphate + Zn2+[side2] + [zinc-binding protein][side2] [Bobrov 2014]
Function in Yersinia pestis: physiological function (the enzyme contributes to zinc acquisition and the development of lethal septicemic plague in mice) [Bobrov 2014]
Names used in Yersinia pestis: Zn2+ uptake system [Bobrov 2014]; znuABC [Bobrov 2014]

Protein in Paracoccus denitrificans Pd1222: studied in [Handali 2015]
Substrates and products in Paracoccus denitrificans Pd1222: ATP + H2O + Mn2+-[manganese-binding protein][side1] -> ADP + phosphate + Mn2+[side2] + [manganese-binding protein][side2] (the enzyme binds Zn2+ with an affinity about 100fold greater than that for Mn2+) [Handali 2015]; ATP + H2O + Zn2+-[zinc-binding protein][side1] -> ADP + phosphate + Zn2+[side2] + [zinc-binding protein][side2] (the enzyme binds Zn2+ with an affinity about 100fold greater than that for Mn2+) [Handali 2015]

Protein in Citrobacter koseri ATCC BAA-895: CKO_01106 (A8AFI6) (high-affinity zinc uptake system protein ZnuA) [Yekwa 2022]
Natural substrates and products in Citrobacter koseri ATCC BAA-895: ATP + H2O + Zn2+-[zinc-binding protein][side 1] -> ADP + phosphate + Zn2+[side 2] + [zinc-binding protein][side 1] [Yekwa 2022]
Substrates and products in Citrobacter koseri ATCC BAA-895: ATP + H2O + Zn2+-[zinc-binding protein][side 1] -> ADP + phosphate + Zn2+[side 2] + [zinc-binding protein][side 1] (the enzyme exhibits a different zinc-coordination environment and a closed rather than an open conformation. The flexible conformational landscape may be important for efficient zinc binding and/or delivery to the membrane permease) [Yekwa 2022]

Protein in Escherichia coli CFT073: studied in [Gunasekera 2009]
Natural substrates and products in Escherichia coli CFT073: ATP + H2O + Zn2+-[zinc-binding protein][side1] -> ADP + phosphate + Zn2+[side2] + [zinc-binding protein][side2] [Gunasekera 2009]

Protein in Salmonella enterica ATCC 14028: studied in [Ammendola 2007]
Natural substrates and products in Salmonella enterica ATCC 14028: ATP + H2O + Zn2+-[zinc-binding protein][side1] -> ADP + phosphate + Zn2+[side2] + [zinc-binding protein][side2] [Ammendola 2007]

Protein in Salmonella enterica MA6926: serovar typhimurium [Petrarca 2010]
Natural substrates and products in Salmonella enterica MA6926: ATP + H2O + Zn2+-[zinc-binding protein][side1] -> ADP + phosphate + Zn2+[side2] + [zinc-binding protein][side2] [Petrarca 2010]

Protein in Bacillus subtilis 168: studied in [Ogura 2011]
Natural substrates and products in Bacillus subtilis 168: ATP + H2O + Zn2+-[zinc-binding protein][side1] -> ADP + phosphate + Zn2+[side2] + [zinc-binding protein][side2] [Ogura 2011]

Protein in Agrobacterium tumefaciens NTL4: studied in [Bhubhanil 2014]
Natural substrates and products in Agrobacterium tumefaciens NTL4: ATP + H2O + Zn2+-[zinc-binding protein][side1] -> ADP + phosphate + Zn2+[side2] + [zinc-binding protein][side2] [Bhubhanil 2014]

Protein in Escherichia coli C83902: pathogenic phenotype of F4ac+, consisting of three fimbrial variants F4ab, F4ac and F4ad [Quan 2020]
Natural substrates and products in Escherichia coli C83902: ATP + H2O + Zn2+-[zinc-binding protein][side 1] -> ADP + phosphate + Zn2+[side 2] + [zinc-binding protein][side 1] [Quan 2020]

Protein in Paracoccus denitrificans Pd 1222: znuA (A1B9L0), aztC (A1B2F3) (znuA (A1B9L0): ZnuA, periplasmic solute binding protein of the zinc ABC transporter ZnuABC; aztC (A1B2F3): AztC, periplasmic solute binding protein of the zinc ABC transporter AztABCD) [Meléndez 2020]

References:
[Wang 2016] Wang, T.; Yang, X.; Gao, F.; Zhao, C.; Kang, Y.; Wang, Y.; Shen, X. Zinc acquisition via ZnuABC in Yersinia pseudotuberculosis facilitates resistance to oxidative stress (2016), Ann. Microbiol., 66, 1189-1197.
[Hantke 2001] Hantke, K. Bacterial zinc transporters and regulators (2001), Biometals, 14, 239-249.
[Gabbianelli 2011] Gabbianelli, R.; Scotti, R.; Ammendola, S.; Petrarca, P.; Nicolini, L.; Battistoni, A. Role of ZnuABC and ZinT in Escherichia coli O157 H7 zinc acquisition and interaction with epithelial cells (2011), BMC Microbiol., 11, 36 .
[Gunasekera 2009] Gunasekera, T.S.; Herre, A.H.; Crowder, M.W. Absence of ZnuABC-mediated zinc uptake affects virulence-associated phenotypes of uropathogenic Escherichia coli CFT073 under Zn(II)-depleted conditions (2009), FEMS Microbiol. Lett., 300, 36-41 .
[Ammendola 2007] Ammendola, S.; Pasquali, P.; Pistoia, C.; Petrucci, P.; Petrarca, P.; Rotilio, G.; Battistoni, A. High-affinity Zn2+ uptake system ZnuABC is required for bacterial zinc homeostasis in intracellular environments and contributes to the virulence of Salmonella enterica (2007), Infect. Immun., 75, 5867-5876 .
[Petrarca 2010] Petrarca, P.; Ammendola, S.; Pasquali, P.; Battistoni, A. The Zur-regulated ZinT protein is an auxiliary component of the high-affinity ZnuABC zinc transporter that facilitates metal recruitment during severe zinc shortage (2010), J. Bacteriol., 192, 1553-1564 .
[Ogura 2011] Ogura, M. ZnuABC and ZosA zinc transporters are differently involved in competence development in Bacillus subtilis (2011), J. Biochem., 150, 615-625 .
[Patzer 2000] Patzer, S.I.; Hantke, K. The zinc-responsive regulator Zur and its control of the znu gene cluster encoding the ZnuABC zinc uptake system in Escherichia coli (2000), J. Biol. Chem., 275, 24321-24332 .
[Handali 2015] Handali, M.; Neupane, D.; Roychowdhury, H.; Yukl, E. Transcriptional regulation, metal binding properties and structure of Pden1597, an unusual zinc transport protein from Paracoccus denitrificans (2015), J. Biol. Chem., 290, 11878-11889 .
[Bhubhanil 2014] Bhubhanil, S.; Sittipo, P.; Chaoprasid, P.; Nookabkaew, S.; Sukchawalit, R.; Mongkolsuk, S. Control of zinc homeostasis in Agrobacterium tumefaciens via zur and the zinc uptake genes znuABC and zinT (2014), Microbiology, 160, 2452-2463 .
[Patzer 1998] Patzer, S.I.; Hantke, K. The ZnuABC high-affinity zinc uptake system and its regulator Zur in Escherichia coli (1998), Mol. Microbiol., 28, 1199-1210 .
[Bobrov 2014] Bobrov, A.G.; Kirillina, O.; Fetherston, J.D.; Miller, M.C.; Burlison, J.A.; Perry, R.D. The Yersinia pestis siderophore, yersiniabactin, and the ZnuABC system both contribute to zinc acquisition and the development of lethal septicaemic plague in mice (2014), Mol. Microbiol., 93, 759-775 .
[Yekwa 2022] Yekwa, E.; Serrano, F.; Yukl, E. Conformational flexibility in the zinc solute-binding protein ZnuA (2022), Acta Crystallogr. Sect. F, 78, 128-134.
[Meléndez 2020] Meléndez, A.; Valencia, D.; Yukl, E. Specificity of interactions between components of two zinc abc transporters in Paracoccus denitrificans (2020), Int. J. Mol. Sci., 21, 1-12.
[Goethe 2021] Goethe, E.; Gieseke, A.; Laarmann, K.; Lührs, J.; Goethea, R. Identification and characterization of mycobacterium smegmatis and mycobacterium avium subsp. paratuberculosis zinc transporters (2021), J. Bacteriol., 203, e00049-21.
[Quan 2020] Quan, G.; Xia, P.; Lian, S.; Wu, Y.; Zhu, G. Zinc uptake system ZnuACB is essential for maintaining pathogenic phenotype of F4ac+enterotoxigenic E. coli (ETEC) under a zinc restricted environment (2020), Vet. Res., 51, 127.